Regulation of genes and myomiRs expression in the IGF/PI3K/Akt signaling pathway during myogenesis
Chlorella vulgaris Modulates Genes and Muscle-Specific microRNAs Expression to Promote Myoblast Differentiation in Culture. Nurhazirah Zainul Azlan, et al. Evid Based Complement Alternat Med. 2019;2019:8394648. PMC6679874, Figure 4

The regulation of genes and myomiRs expression in the IGF/PI3K/Akt signaling pathway during myogenesis. Control senescent myoblast cells demonstrated a significantly decreased expression of genes on Day 0 of differentiation, as indicated by red arrow. However, the expression of genes and myomiRs was significantly increased in C. vulgaris-treated young and senescent myoblasts cells throughout the differentiation day, as indicated by green arrows.

Automatic matches of the figure's words to Homo sapiens gene names (unchecked): SRF, PTEN, MTOR, FOXO3, SMAD2, SMAD3, MEF2C, MYH2, MYOG, PAX7, MYF5
